EC 5.1.3.39: L-erythrulose 4-phosphate epimerase (BRENDA)
Class: Isomerases > Racemases and epimerases > Acting on carbohydrates and derivatives
deleted. The activity has been shown not to take place.

Huang, H.; Carter, M.S.; Vetting, M.W.; Al-Obaidi, N.; Patskovsky, Y.; Almo, S.C.; Gerlt, J.A. A general strategy for the discovery of metabolic pathways: D-threitol, L-threitol, and erythritol utilization in Mycobacterium smegmatis (2015), J. Am. Chem. Soc., 137, 14570-14573.
Organisms: Mycolicibacterium smegmatis
Function: metabolism (the enzyme participates in the degradation of L-threitol)